Organism: Kluyveromyces lactis (strain ATCC 8585 / CBS 2359 / DSM 70799 / NBRC 1267 / NRRL Y-1140 / WM37) (Yeast) (Candida sphaerica)

Sub-pathway: sulfite from sulfate
Step 1 of 3: Sulfate adenylyltransferase, gene MET3 (KLLA0E09812g), UniProt Q6CNU6, EC 2.7.7.4
  sulfate + ATP + H(+) = adenosine 5'-phosphosulfate + diphosphate [RHEA:18133]
  Location: Cytoplasm
  Function: Catalyzes the first intracellular reaction of sulfate assimilation, forming adenosine-5'-phosphosulfate (APS) from inorganic sulfate and ATP. Plays an important role in sulfate activation as a component of the biosynthesis pathway of sulfur-containing amino acids.
  Evidence for the pathway: by sequence model

Pathway: hydrogen sulfide biosynthesis (sulfur metabolism) in Kluyveromyces lactis (strain ATCC 8585 / CBS 2359 / DSM 70799 / NBRC 1267 / NRRL Y-1140 / WM37) (Yeast) (Candida sphaerica).
